Pathway: phospholipid metabolism
Organism: Sulfurovum sp. (strain NBC37-1)

Class: Lipid metabolism

Member: Phosphate acyltransferase, gene plsX (SUN_2049), UniProt A6QBY1, EC 2.3.1.274
  a fatty acyl-[ACP] + phosphate = an acyl phosphate + holo-[ACP] [RHEA:42292]
  Location: Cytoplasm
  Evidence for the pathway: by sequence model
